PHOSPHO-ARCB717 (cpd29486) in ModelSEED biochemistry

Formed in:
- PHOSPHO-ARCB-ASP <=> PHOSPHO-ARCB717 (rxn27713)
Consumed in:
- ARCA-MONOMER + PHOSPHO-ARCB717 <=> ARCB-MONOMER + PHOSPHO-ARCA (rxn27705)
- H2O + PHOSPHO-ARCB717 <=> Phosphate + ARCB-MONOMER (rxn28650, EC 3.1.3.-)